Organism: Homo sapiens
Source: HGNC, mainclass

Members (10):
1. TLR1, TLR10, TLR2, TLR3, TLR4, TLR5, TLR6, TLR7, TLR8, TLR9

Category: Toll like receptors